HSD17B7 (3-keto-steroid reductase/17-beta-hydroxysteroid dehydrogenase 7, P56937), Homo sapiens

Lipid metabolism enzyme curated in SwissLipids (SLP:000001214). Curated reactions: 6.

- estrone + NADPH + H(+) => 17beta-estradiol + NADP(+) [RHEA:24618]
- 17beta-hydroxy-5alpha-androstan-3-one + NADPH + H(+) => 5alpha-androstane-3beta,17beta-diol + NADP(+) [RHEA:16299]
- progesterone + NADPH + H+ => 3beta-hydroxypregn-4-ene-20-one + NADP+ [RHEA:46217]
- zymosterone + NADPH + H+ => 5alpha-cholesta-8,24-dien-3beta-ol + NADP+ [RHEA:33460]
- 3-dehydro-4-methylzymosterol + H+ + NADPH => NADP+ + 4alpha-methylzymosterol [RHEA:36380]
- 5alpha-cholest-8-en-3-one + NADPH + H+ => NADP+ + 5alpha-cholest-8-en-3beta-ol [RHEA:46853]